Organism: Clostridium difficile 630
Source: RegPrecise 3
Regulator type: RNA regulatory element
Size: 12 genes in 3 operons
Method: comparative genomics reconstruction; positions are relative to the first gene's start codon

Regulated operons:
- thiC-thiS-thiF-thiG-thiH-thiE. Element: ATTAGAGCTAGGGGC... at -252 (score 70.8). Genes: thiC (CD1702): Thiamine biosynthesis protein ThiC; thiS (CD1702A): thiamine biosynthesis protein ThiS; thiF (CD1703): Sulfur carrier protein adenylyltransferase ThiF; thiG (CD1704): Thiazole biosynthesis protein ThiG; thiH (CD1705): Thiazole biosynthesis protein ThiH; thiE (CD1706): Thiamin-phosphate pyrophosphorylase (EC 2.5.1.3).
- thiD-thiM-thiE. Element: AAAATAGCTAGGGGA... at -191 (score 66.8). Genes: thiD (CD1599): Phosphomethylpyrimidine kinase (EC 2.7.4.7); thiM (CD1600): Hydroxyethylthiazole kinase (EC 2.7.1.50); thiE (CD1601): Thiamin-phosphate pyrophosphorylase (EC 2.5.1.3).
- thiX-thiY-thiZ. Element: ATAATATATTTCGGG... at -496 (score 52.7). Genes: thiX (CD1980): Thiamin ABC transporter, transmembrane component; thiY (CD1979): Thiamin ABC transporter, substrate-binding component; thiZ (CD1978): Thiamin ABC transporter, ATPase component.

Regulon: TPP regulon
Biological process: Thiamine biosynthesis
Effector: Thiamine pyrophosphate
Regulator family: RF00059
Regulog: TPP - Clostridiaceae
